KAP122 (SGD:S000002984)
GO-CAM causal activity model. Organism: Saccharomyces cerevisiae S288C.

Annotated activities:
- KAP122 acts in regulation of cell size [PMID 12089449]
- KAP122 acts in protein import into nucleus [PMID 10525531]
- KAP122 has nuclear import signal receptor activity [PMID 10525531]
- KAP122 has nuclear import signal receptor activity; input TOA2 [PMID 10525531]
Other statements:
- KAP122 (located in cytoplasm) [PMID 10684247]
- KAP122 (located in nucleus) [PMID 10684247]